CCL14: innate immunity interactions
Curated in InnateDB. Organism: Homo sapiens.

- CCL14 interacts with CCBP2 (physical association). competition binding, ovary cell line, PMID 9405404
- CCL14 interacts with CCR1 (physical association). biochemical, PMID 9346309; experimental interaction detection, PMID 9687537; competition binding, pro-B cell, peripheral blood, PMID 12381680; competition binding, epithelial cell, ovary cell line, PMID 9346309; competition binding, monocyte, peripheral blood, PMID 15905581; fluorescence technology, osteosarcoma cell line, PMID 9548457
- CCL14 interacts with CCR3 (physical association). biochemical, PMID 9346309; competition binding, epithelial cell, ovary cell line, PMID 9346309; fluorescence technology, osteosarcoma cell line, PMID 9548457
- CCL14 interacts with FOS (physical association). electrophoretic mobility supershift assay, monocyte, histiocytic lymphoma cell, PMID 16364464; chromatin immunoprecipitation assay, monocyte, histiocytic lymphoma cell, PMID 16364464
- CCL14 interacts with NFKB1 (physical association). electrophoretic mobility supershift assay, monocyte, histiocytic lymphoma cell, PMID 16364464
- Cleavage reaction involving CCL14 and CTSG (protein cleavage; CTSG as enzyme, CCL14 as enzyme target). protease assay, neutrophil, PMID 16034099
- Cleavage reaction involving CCL14 and ELANE (protein cleavage; ELANE as enzyme, CCL14 as enzyme target). protease assay, neutrophil, PMID 16034099
- JUN interacts with CCL14 (physical association). electrophoretic mobility supershift assay, monocyte, histiocytic lymphoma cell, PMID 16364464; chromatin immunoprecipitation assay, monocyte, histiocytic lymphoma cell, PMID 16364464
- RELA interacts with CCL14 (physical association). electrophoretic mobility supershift assay, monocyte, histiocytic lymphoma cell, PMID 16364464; chromatin immunoprecipitation assay, monocyte, histiocytic lymphoma cell, PMID 16364464